Curated chemical-gene interactions, Comparative Toxicogenomics Database (part 1 of 2)
Organism: Homo sapiens

The compound results in increased expression of protein:
- ULK1, CASP9, TNFRSF10A, TNFRSF1A, TNFRSF1B, TNFRSF25 (PMID 39486598)
- FTH1, NFE2L2, NQO1, SESN2 (PMID 31054940)
- BIRC2, CDKN1A, HMOX1 (PMID 14647439)
- GCLC, GCLM, GSR (PMID 33434570)
- ARL6IP5 (PMID 16430862)
- BACH1 (PMID 31518892)
- BAX (PMID 27815112)
- MMP1 (PMID 19136476)

The compound results in increased expression of mRNA:
- GATA1, HBB, HMBS, NFE2 (PMID 21414390)
- GCLM, GSR, GSTO1 (PMID 33434570)
- ALAS2 (PMID 23973255)
- BACH1 (PMID 31518892)
- FOS (PMID 10381381)
- GCLC (PMID 16631525)
- HMOX1 (PMID 10349844)
- MIR451A (PMID 28733890)
- MIR486-1 (PMID 32198055)
- NQO1 (PMID 21464371)

The compound results in decreased expression of protein:
- GATA1, GATA2 (PMID 37329354)
- BCL2 (PMID 27815112)
- FOSL1 (PMID 20006635)
- TFRC (PMID 21414390)

The compound results in decreased expression of mRNA:
- GATA2 (PMID 21414390)
- IVL (PMID 20006635)
- MIR126 (PMID 28733890)
- TFRC (PMID 16760464)

The compound affects the localization of protein:
- BACH1 (PMID 33434570)
- NFE2L2 (PMID 16959797)

The compound results in increased cleavage of protein:
- CASP3 (PMID 27815112)
- CXCL8 (PMID 39486598)

The compound affects the expression of mRNA:
- GATA1, GATA2 (PMID 37329354)

The compound results in decreased activity of protein:
- GSTZ1 (PMID 1846734)
- POR (PMID 11368792)

The compound results in increased activity of protein:
- HMOX1 (PMID 11232018)
- HSF1 (PMID 34170685)

The compound results in increased phosphorylation of protein:
- MAPK1, MAPK3 (PMID 16959797)

The compound binds to protein:
- ALB (PMID 10506189)

The compound results in decreased degradation of protein:
- CDKN1B (PMID 17283133)

The compound results in increased secretion of protein:
- CRH (PMID 11232018)

The compound results in increased export of protein:
- GPT (PMID 39486598)

The compound results in decreased susceptibility to protein:
- IL18 (PMID 18215737)

Interactions in context:
- the compound inhibits the reaction [IL18 protein results in decreased phosphorylation of AKT1 protein] (PMID 18215737)
- [catechol co-treated with the compound] results in increased expression of ALAS2 mRNA (PMID 24141029)
- catechol inhibits the reaction [[S-Adenosylhomocysteine co-treated with the compound] results in increased expression of ALAS2 mRNA] (PMID 24141029)
- catechol inhibits the reaction [[S-Adenosylmethionine co-treated with the compound] results in increased expression of ALAS2 mRNA] (PMID 24141029)
- catechol promotes the reaction [the compound results in increased expression of ALAS2 mRNA] (PMID 28552822)
- COMT mutant form inhibits the reaction [[catechol co-treated with the compound] results in increased expression of ALAS2 mRNA] (PMID 24141029)
- the compound promotes the reaction [catechol results in increased expression of ALAS2 mRNA] (PMID 28552822)
- Phenol inhibits the reaction [the compound results in increased expression of ALAS2 mRNA] (PMID 23973255)
- [S-Adenosylhomocysteine co-treated with the compound] results in increased expression of ALAS2 mRNA (PMID 24141029)
- [S-Adenosylmethionine co-treated with the compound] results in increased expression of ALAS2 mRNA (PMID 24141029)
- BACH1 protein affects the reaction [the compound results in increased expression of HMOX1 mRNA] (PMID 31518892)
- [benzyloxycarbonylleucyl-leucyl-leucine aldehyde co-treated with the compound] affects the localization of BACH1 protein (PMID 33434570)
- [benzyloxycarbonylleucyl-leucyl-leucine aldehyde co-treated with the compound] results in increased expression of BACH1 protein (PMID 33434570)
- [the compound co-treated with benzyloxycarbonylleucyl-leucyl-leucine aldehyde] results in increased expression of BACH1 mRNA (PMID 33434570)
- the compound inhibits the reaction [[lead acetate results in increased abundance of Lead] which results in increased expression of BACH1 protein] (PMID 36096218)
- the compound results in decreased localization of and results in decreased activity of BACH1 protein (PMID 18550526)
- the compound promotes the reaction [Cisplatin results in increased expression of BAX protein] (PMID 27815112)
- the compound promotes the reaction [Cisplatin results in increased cleavage of CASP3 protein] (PMID 27815112)
- the compound results in increased expression of and results in increased cleavage of CASP3 protein (PMID 39486598)
- 2-(2-amino-3-methoxyphenyl)-4H-1-benzopyran-4-one inhibits the reaction [the compound results in increased expression of CDKN1A protein] (PMID 14647439)
- SB 203580 inhibits the reaction [the compound results in increased expression of CDKN1A protein] (PMID 14647439)
- [the compound co-treated with hexamethylene bisacetamide] inhibits the reaction [CHD4 protein binds to OGT protein] (PMID 27231347)
- [the compound co-treated with hexamethylene bisacetamide] inhibits the reaction [thiamet G results in increased O-linked glycosylation of CHD4 protein] (PMID 27231347)
- [the compound co-treated with hexamethylene bisacetamide] results in decreased O-linked glycosylation of CHD4 protein (PMID 27231347)
- COMT mutant form inhibits the reaction [[catechol co-treated with the compound] results in increased expression of HBB mRNA] (PMID 24141029)
- COMT mutant form inhibits the reaction [[catechol co-treated with the compound] results in increased expression of HMBS mRNA] (PMID 24141029)
- mesoporphyrin IX analog inhibits the reaction [the compound results in increased secretion of CRH protein] (PMID 11232018)
- the compound inhibits the reaction [Lead inhibits the reaction [Tetrachlorodibenzodioxin results in increased activity of CYP1A1 protein]] (PMID 22120038)
- the compound inhibits the reaction [Mercuric Chloride inhibits the reaction [Tetrachlorodibenzodioxin results in increased activity of CYP1A1 protein]] (PMID 20837117)
- the compound inhibits the reaction [sodium arsenite inhibits the reaction [Tetrachlorodibenzodioxin results in increased activity of CYP1A1 protein]] (PMID 20188822)
- the compound promotes the reaction [Tetrachlorodibenzodioxin results in increased activity of CYP1A1 protein] (PMID 20188822)
- Dimethyl Sulfoxide promotes the reaction [the compound inhibits the reaction [POR protein results in decreased expression of CYP2D6 protein]] (PMID 11368792)
- the compound inhibits the reaction [POR protein results in decreased expression of CYP2D6 protein] (PMID 11368792)
- the compound promotes the reaction [Dimethyl Sulfoxide inhibits the reaction [POR protein results in decreased expression of CYP2D6 protein]] (PMID 11368792)
- the compound inhibits the reaction [Ethanol results in increased expression of and results in increased activity of CYP2E1 protein] (PMID 19325051)
- the compound inhibits the reaction [[lead acetate results in increased abundance of Lead] which results in decreased expression of DLG1 protein] (PMID 36096218)
- [hydroquinone co-treated with the compound] affects the expression of EFNA1 mRNA (PMID 32198055)
- 1-(5-Isoquinolinesulfonyl)-2-Methylpiperazine inhibits the reaction [the compound results in increased expression of FOS mRNA] (PMID 10381381)
- Dactinomycin inhibits the reaction [the compound results in increased expression of FOS mRNA] (PMID 10381381)
- KN 62 inhibits the reaction [the compound results in increased expression of FOS mRNA] (PMID 10381381)
- staurosporine aglycone inhibits the reaction [the compound results in increased expression of FOS mRNA] (PMID 10381381)
- [the compound results in increased abundance of Iron] which results in increased expression of FTL mRNA (PMID 12393473)
- [the compound results in increased abundance of Iron] which results in increased expression of GAS1 mRNA (PMID 12393473)
- catechol promotes the reaction [the compound results in increased expression of GATA1 mRNA] (PMID 28552822)
- Decitabine inhibits the reaction [hydroquinone inhibits the reaction [the compound results in increased expression of GATA1 mRNA]] (PMID 23973255)
- Decitabine inhibits the reaction [Phenol inhibits the reaction [the compound results in increased expression of GATA1 mRNA]] (PMID 23973255)
- the compound promotes the reaction [catechol results in increased expression of GATA1 mRNA] (PMID 28552822)
- hydroquinone inhibits the reaction [the compound results in increased expression of GATA1 mRNA] (PMID 21414390, 23973255)
- hydroxyhydroquinone inhibits the reaction [the compound results in increased expression of GATA1 mRNA] (PMID 21414390)
- Phenol inhibits the reaction [the compound results in increased expression of GATA1 mRNA] (PMID 21414390, 23973255)
- hydroquinone affects the reaction [the compound affects the expression of GATA2 mRNA] (PMID 37329354)
- hydroquinone inhibits the reaction [the compound results in decreased expression of GATA2 protein] (PMID 37329354)
- hydroquinone promotes the reaction [the compound results in decreased expression of GATA2 mRNA] (PMID 21414390)
- hydroxyhydroquinone promotes the reaction [the compound results in decreased expression of GATA2 mRNA] (PMID 21414390)
- Phenol promotes the reaction [the compound results in decreased expression of GATA2 mRNA] (PMID 21414390)
- [benzyloxycarbonylleucyl-leucyl-leucine aldehyde co-treated with the compound] results in increased expression of GCLC mRNA (PMID 33434570)
- [benzyloxycarbonylleucyl-leucyl-leucine aldehyde co-treated with the compound] results in increased expression of GCLC protein (PMID 33434570)
- [benzyloxycarbonylleucyl-leucyl-leucine aldehyde co-treated with the compound] results in increased expression of GCLM mRNA (PMID 33434570)
- [benzyloxycarbonylleucyl-leucyl-leucine aldehyde co-treated with the compound] results in increased expression of GCLM protein (PMID 33434570)
- HSPA8 protein inhibits the reaction [the compound results in increased export of GPT protein] (PMID 39486598)
- [benzyloxycarbonylleucyl-leucyl-leucine aldehyde co-treated with the compound] results in increased expression of GSR mRNA (PMID 33434570)
- [benzyloxycarbonylleucyl-leucyl-leucine aldehyde co-treated with the compound] results in increased expression of GSR protein (PMID 33434570)
- [benzyloxycarbonylleucyl-leucyl-leucine aldehyde co-treated with the compound] results in increased expression of GSTO1 mRNA (PMID 33434570)
- the compound results in increased stability of and results in increased expression of GSTP1 mRNA (PMID 15313425)
- [catechol co-treated with the compound] results in increased expression of HBB mRNA (PMID 24141029)
- catechol inhibits the reaction [[S-Adenosylhomocysteine co-treated with the compound] results in increased expression of HBB mRNA] (PMID 24141029)
- catechol inhibits the reaction [[S-Adenosylmethionine co-treated with the compound] results in increased expression of HBB mRNA] (PMID 24141029)
- catechol promotes the reaction [the compound results in increased expression of HBB mRNA] (PMID 28552822)
- Decitabine inhibits the reaction [hydroquinone inhibits the reaction [the compound results in increased expression of HBB mRNA]] (PMID 23973255)
- Decitabine inhibits the reaction [hydroxyhydroquinone inhibits the reaction [the compound results in increased expression of HBB mRNA]] (PMID 30327826)
- Decitabine inhibits the reaction [Phenol inhibits the reaction [the compound results in increased expression of HBB mRNA]] (PMID 23973255)
- the compound promotes the reaction [catechol results in increased expression of HBB mRNA] (PMID 28552822)
- hydroquinone inhibits the reaction [the compound results in increased expression of HBB mRNA] (PMID 21414390, 23973255)
- hydroxyhydroquinone inhibits the reaction [the compound results in increased expression of HBB mRNA] (PMID 21414390, 30327826)
- Phenol inhibits the reaction [the compound results in increased expression of HBB mRNA] (PMID 21414390, 23973255)
- [S-Adenosylhomocysteine co-treated with the compound] results in increased expression of HBB mRNA (PMID 24141029)
- [S-Adenosylmethionine co-treated with the compound] results in increased expression of HBB mRNA (PMID 24141029)
- trichostatin A inhibits the reaction [hydroxyhydroquinone inhibits the reaction [the compound results in increased expression of HBB mRNA]] (PMID 30327826)
- [the compound results in decreased abundance of Iron] which results in increased expression of HIF1A mRNA (PMID 12393473)
- [catechol co-treated with the compound] results in increased expression of HMBS mRNA (PMID 24141029)
- catechol inhibits the reaction [[S-Adenosylhomocysteine co-treated with the compound] results in increased expression of HMBS mRNA] (PMID 24141029)
- catechol inhibits the reaction [[S-Adenosylmethionine co-treated with the compound] results in increased expression of HMBS mRNA] (PMID 24141029)
- catechol promotes the reaction [the compound results in increased expression of HMBS mRNA] (PMID 28552822)
- Decitabine inhibits the reaction [hydroquinone inhibits the reaction [the compound results in increased expression of HMBS mRNA]] (PMID 23973255)
- Decitabine inhibits the reaction [Phenol inhibits the reaction [the compound results in increased expression of HMBS mRNA]] (PMID 23973255)
- the compound promotes the reaction [catechol results in increased expression of HMBS mRNA] (PMID 28552822)
- hydroquinone inhibits the reaction [the compound results in increased expression of HMBS mRNA] (PMID 21414390, 23973255)
- hydroxyhydroquinone inhibits the reaction [the compound results in increased expression of HMBS mRNA] (PMID 21414390)
- Phenol inhibits the reaction [the compound results in increased expression of HMBS mRNA] (PMID 21414390, 23973255)
- [S-Adenosylhomocysteine co-treated with the compound] results in increased expression of HMBS mRNA (PMID 24141029)
- [S-Adenosylmethionine co-treated with the compound] results in increased expression of HMBS mRNA (PMID 24141029)
- 2-(2-amino-3-methoxyphenyl)-4H-1-benzopyran-4-one inhibits the reaction [the compound results in increased expression of HMOX1 protein] (PMID 14647439)
- [benzyloxycarbonylleucyl-leucyl-leucine aldehyde co-treated with the compound] results in increased expression of HMOX1 mRNA (PMID 33434570)
- [benzyloxycarbonylleucyl-leucyl-leucine aldehyde co-treated with the compound] results in increased expression of HMOX1 protein (PMID 33434570)
- benzyloxycarbonylleucyl-leucyl-leucine aldehyde promotes the reaction [the compound results in increased expression of HMOX1 mRNA] (PMID 18550526)
- diacetyldichlorofluorescein inhibits the reaction [the compound results in increased expression of HMOX1 mRNA] (PMID 16959797)
- diacetyldichlorofluorescein inhibits the reaction [the compound results in increased expression of HMOX1 protein] (PMID 16959797)
- Genistein inhibits the reaction [the compound results in increased expression of HMOX1 mRNA] (PMID 9722676)
- the compound promotes the reaction [Curcumin results in increased expression of HMOX1 mRNA] (PMID 17464175)
- [the compound results in increased abundance of Iron] which results in increased expression of HMOX1 mRNA (PMID 12393473)
- [the compound results in increased activity of HMOX1 protein] which results in decreased chemical synthesis of Reactive Oxygen Species (PMID 12690112)
- the compound results in increased expression of and results in increased activity of HMOX1 protein (PMID 18357586)
- [the compound results in increased expression of HMOX1 protein] which results in decreased susceptibility to PDGFB protein (PMID 20961405)
- herbimycin inhibits the reaction [the compound results in increased expression of HMOX1 mRNA] (PMID 9722676)
- HMOX1 protein promotes the reaction [the compound results in decreased susceptibility to IL18 protein] (PMID 18215737)
- HMOX1 protein results in decreased susceptibility to the compound (PMID 15589375)
- IFNG protein inhibits the reaction [the compound results in increased expression of HMOX1 mRNA] (PMID 10349844)
- SB 203580 inhibits the reaction [the compound results in increased expression of HMOX1 protein] (PMID 14647439)
- SESN2 protein inhibits the reaction [the compound results in increased expression of HMOX1 protein] (PMID 31054940)
- tin protoporphyrin IX inhibits the reaction [the compound results in increased activity of HMOX1 protein] (PMID 18357586)
- HMOX2 protein results in decreased susceptibility to the compound (PMID 15589375)
- [the compound results in increased abundance of Iron] which results in increased expression of HSPA1L mRNA (PMID 12393473)
- [the compound results in increased abundance of Iron] which results in increased expression of HSPA9 mRNA (PMID 12393473)
- [the compound results in increased abundance of Iron] which results in increased expression of HSPH1 mRNA (PMID 12393473)
- the compound inhibits the reaction [IL18 protein results in decreased expression of MAPK11 protein] (PMID 18215737)
- the compound inhibits the reaction [IL18 protein results in increased expression of MAPK14 protein] (PMID 18215737)
- the compound inhibits the reaction [IL18 protein results in increased expression of PTEN protein] (PMID 18215737)
- zinc protoporphyrin inhibits the reaction [the compound results in decreased susceptibility to IL18 protein] (PMID 18215737)
- [the compound results in decreased abundance of Iron] which results in increased expression of JUN mRNA (PMID 12393473)
- [the compound results in decreased abundance of Iron] which results in increased expression of LOX mRNA (PMID 12393473)
- [the compound co-treated with MIR486-1 mRNA] affects the expression of MAGI1 mRNA (PMID 32198055)
- [the compound co-treated with MIR486-1 mRNA] affects the expression of MAGI1 protein (PMID 32198055)
- [hydroquinone co-treated with the compound] affects the expression of MAGI1 mRNA (PMID 32198055)
- [hydroquinone co-treated with the compound] affects the expression of MAGI1 protein (PMID 32198055)
- MAGI1 protein affects the reaction [[hydroquinone co-treated with the compound] affects the expression of RAP1A mRNA] (PMID 32198055)
- MAGI1 protein affects the reaction [[hydroquinone co-treated with the compound] affects the expression of RAP1A protein] (PMID 32198055)
- MAGI1 protein affects the reaction [[hydroquinone co-treated with the compound] affects the expression of RAPGEF2 mRNA] (PMID 32198055)
- MAGI1 protein affects the reaction [[hydroquinone co-treated with the compound] affects the expression of RAPGEF2 protein] (PMID 32198055)
- MAGI1 protein affects the reaction [[hydroquinone co-treated with the compound] affects the expression of RASSF5 mRNA] (PMID 32198055)
- MAGI1 protein affects the reaction [[hydroquinone co-treated with the compound] affects the expression of RASSF5 protein] (PMID 32198055)
- diacetyldichlorofluorescein inhibits the reaction [the compound results in increased phosphorylation of MAPK1 protein] (PMID 16959797)
- diacetyldichlorofluorescein inhibits the reaction [the compound results in increased phosphorylation of MAPK3 protein] (PMID 16959797)
- hydroquinone affects the reaction [the compound results in increased expression of MIR451A mRNA] (PMID 28733890)
- [the compound co-treated with MIR486-1 mRNA] affects the expression of RASSF5 mRNA (PMID 32198055)
- [the compound co-treated with MIR486-1 mRNA] affects the expression of RASSF5 protein (PMID 32198055)
- hydroquinone affects the reaction [[the compound co-treated with MIR486-1 mRNA] affects the expression of RASSF5 mRNA] (PMID 32198055)
- hydroquinone inhibits the reaction [the compound results in increased expression of MIR486-1 mRNA] (PMID 32198055)
- MIR486-1 mRNA affects the reaction [[hydroquinone co-treated with the compound] affects the expression of RAP1A mRNA] (PMID 32198055)
- MIR486-1 mRNA affects the reaction [[hydroquinone co-treated with the compound] affects the expression of RAP1A protein] (PMID 32198055)
- MIR486-1 mRNA affects the reaction [[hydroquinone co-treated with the compound] affects the expression of RAPGEF2 mRNA] (PMID 32198055)
- MIR486-1 mRNA affects the reaction [[hydroquinone co-treated with the compound] affects the expression of RAPGEF2 protein] (PMID 32198055)
- [the compound results in decreased abundance of Iron] which results in increased expression of MT2A mRNA (PMID 12393473)
- [the compound results in increased abundance of Iron] which results in increased expression of MYC mRNA (PMID 12393473)
- catechol promotes the reaction [the compound results in increased expression of NFE2 mRNA] (PMID 28552822)
- the compound promotes the reaction [catechol results in increased expression of NFE2 mRNA] (PMID 28552822)
- hydroquinone inhibits the reaction [the compound results in increased expression of NFE2 mRNA] (PMID 21414390)
- hydroxyhydroquinone inhibits the reaction [the compound results in increased expression of NFE2 mRNA] (PMID 21414390)
- Phenol inhibits the reaction [the compound results in increased expression of NFE2 mRNA] (PMID 21414390)
- [Antineoplastic Agents binds to and results in decreased activity of NFE2L2 protein] inhibits the reaction [the compound results in increased expression of SESN2 protein] (PMID 31054940)
- [benzyloxycarbonylleucyl-leucyl-leucine aldehyde co-treated with the compound] results in increased expression of and affects the localization of NFE2L2 protein (PMID 33434570)
- diacetyldichlorofluorescein inhibits the reaction [the compound affects the localization of NFE2L2 protein] (PMID 16959797)
- the compound promotes the reaction [NFE2L2 protein binds to NQO1 promoter] (PMID 21464371)
- the compound results in increased expression of and affects the localization of NFE2L2 protein (PMID 33434570)

Compound: Hemin (MeSH D006427)
